# BAT3 complex
Organism: Homo sapiens
Complex Portal accession: CPX-132
Assembly: Heterotrimer

BAT3 complex is recruited to ribosomes synthesizing tail-anchored (TA) proteins or polypeptides bearing hydrophobic transmembrane domains (TMDs). BAT3 complex sequesters TA proteins into a soluble form which prevents aggregation or inappropriate interactions, thus facilitating their targeting through the cytosol to GET3. It acts during retrotranslocation as part of the transmembrane recognition complex (TRC) pathway, the mislocalized protein degradation pathway, and the ER-associated protein degradation (ERAD) pathway.

Properties: GET4 (TRC35) and UBL4A have distinct C-terminal binding sites on BAG6 (BAT3).

Gene Ontology: BAT3 complex (GO:0071818); regulation of protein stability (GO:0031647); ubiquitin-dependent protein catabolic process (GO:0006511); protein carrier activity (GO:0140597); ribosome binding (GO:0043022); posttranslational protein targeting to endoplasmic reticulum membrane (GO:0006620); cytosol (GO:0005829)

Components:
- UBL4A (Ubiquitin-like protein 4A, UniProt P11441), 1 copy
- BAG6 (Large proline-rich protein BAG6, UniProt P46379), 1 copy
- GET4 (Golgi to ER traffic protein 4 homolog, UniProt Q7L5D6), 1 copy

Reactome: R-HSA-9609902
PDB structures: 4x86, 4wwr, 6au8
Evidence: biological system reconstruction evidence based on inference from background scientific knowledge used in manual assertion (ECO:0005547)
References: PMID 25535373, PMID 20676083, PMID 21636303